Regulated entity: ELF4
Type: protein
Organism: Homo sapiens
Identifier: Q99607
Protein name: ETS-related transcription factor Elf-4

Curated causal relations that act on it:
- TBK1 (Serine/threonine-protein kinase TBK1) up-regulates the activity of ELF4 by phosphorylation.
  Evidence (PMID 24185615; Homo sapiens): Taken together, these results suggest that in response to viral infection, ELF4 was phosphorylated by TBK1 and translocated to the nucleus in a MAVS- and STING dependent manner. We speculate that overexpressed ELF4 may recruit and be activated by TBK1.
- E2F1 (Transcription factor E2F1) increases the expression of ELF4 by transcriptional regulation (indirect).
  Evidence (PMID 20805247; Homo sapiens): we determined that E2F1 specifically binds to MEF promoter and transactivates MEF.
- ATM (Serine-protein kinase ATM) down-regulates the activity of ELF4 by phosphorylation.
  Evidence (PMID 21616937; Homo sapiens): Elf4 is phosphorylated by Atm after gamma irradiation, leading to its degradation. Thus, Atm promotes Elf4 protein degradation after gamma irradiation via phosphorylation at these sites.
- KDM6A (Lysine-specific demethylase 6A) represses the expression of ELF4 by transcriptional regulation.
  Evidence (PMID 29736013; Homo sapiens): Our findings reveal a dual role for UTX in suppressing acute myeloid leukaemia via repression of oncogenic ETS and upregulation of tumor suppressive GATA programs. several ETS transcription factors, including Elf4, Etv6, Erg, Fli1, Ets2, Spi1 and Elk3 were upregulated immediately after Utx loss in the preleukaemic phase